MNXR158141: Heptosyltransferase IV LPS core synthesis min

Reaction: Core-oligosaccharide-lipid-A min (MNXM1092728) + ADP (MNXM40333) = Glucosyl-glucosyl-galactosyl-glucosyl-inner-core-oligosaccharide-lipid-A min (MNXM1093036) + ADP-L-glycero-beta-D-manno-heptose (MNXM1108522)
Not balanced or not checked.
Compounds:
- Core-oligosaccharide-lipid-A min (MNXM1092728; biggM:colipamin)
- ADP (MNXM40333; chebi:456216), C10H12N5O10P2, charge -3, SMILES NC1=NC=NC2=C1N=CN2[C@@H]1O[C@H](COP(=O)([O-])OP(=O)([O-])[O-])[C@@H](O)[C@H]1O
- Glucosyl-glucosyl-galactosyl-glucosyl-inner-core-oligosaccharide-lipid-A min (MNXM1093036; biggM:gggagicolipamin)
- ADP-L-glycero-beta-D-manno-heptose (MNXM1108522; chebi:61506), C17H25N5O16P2, charge -2, SMILES NC1=C2N=CN([C@@H]3O[C@H](COP(=O)([O-])OP(=O)([O-])O[C@@H]4O[C@H]([C@@H](O)CO)[C@@H](O)[C@H](O)[C@@H]4O)[C@@H](O)[C@H]3O)C2=NC=N1

The same reaction in each source database:
- BiGG HEPT4min (Heptosyltransferase IV LPS core synthesis min): ADP C10H12N5O10P2 + H+ + Core-oligosaccharide-lipid-A min = ADP-L-glycero-D-manno-heptose + Glucosyl-glucosyl-galactosyl-glucosyl-inner-core-oligosaccharide-lipid-A min
